EC 3.1.26.3: ribonuclease III (BRENDA) (part 5 of 7)
Reaction: Endonucleolytic cleavage to 5'-phosphomonoester

Wang, Z.; Hartman, E.; Roy, K.; Chanfreau, G.; Feigon, J. Structure of a yeast RNase III dsRBD complex with a noncanonical RNA substrate provides new insights into binding specificity of dsRBDs (2011), Structure, 19, 999-1010.
Organisms: Saccharomyces cerevisiae
Natural substrates and products: Rnt1p, the major RNase III in Saccharomyces cerevisiae, cleaves RNA substrates containing hairpins capped by A/uGNN tetraloops, using its double-stranded RNA binding domains, dsRBD, to recognize a conserved tetraloop fold. The dsRBD adopts the same conformation in both the AAGU and AGAA complexes
Substrates and products: the AAGU hairpin binds to and is efficiently cleaved by Rnt1p in the context of the snR47 stem sequence
Function: structure of RNase III double-stranded RNA binding domain complex with a noncanonical RNA substrate, analysis of the binding specificity, overview. The dsRBD adopts the same conformation in both the AAGU and AGAA complexes. The AAGU tetraloop in the complex adopts a backbone fold similar to that of the AGAA tetraloop; physiological function (Rnt1p, the major RNase III in Saccharomyces cerevisiae, cleaves RNA substrates containing hairpins capped by A/uGNN tetraloops, using its dsRBD to recognize a conserved tetraloop fold)
Names used: RNase III; Rnt1p

Lee, J.H.; Gatewood, M.L.; Jones, G.H. RNase III is required for actinomycin production in Streptomyces antibioticus (2013), Appl. Environ. Microbiol., 79, 6447-6451.
Organisms: Streptomyces antibioticus, Streptomyces antibioticus IMRU 3720
Protein: rnc (U3GP13) (gene rnc) [Streptomyces antibioticus, Streptomyces antibioticus IMRU 3720]
Function: evolution (the enzyme RNase III is a member of the ubiquitous family of double-strand-specific endoribonucleases. Streptomyces coelicolor and Streptomyces antibioticus are not closely related species within the genus) [Streptomyces antibioticus]; malfunction (a gene disruption mutant strain does not produce full-length or truncated forms of RNase III and grows more vigorously than its parent on actinomycin production medium but produces significantly lower levels of actinomycin. Complementation of the rnc disruption with the wild-type rnc gene from Streptomyces antibioticus restores actinomycin production to nearly wild-type levels) [Streptomyces antibioticus]; physiological function (the enzyme is required for and regulates antibiotic production) [Streptomyces antibioticus]
Source tissue: mycelium [Streptomyces antibioticus]
Variants: generation of a disruption mutant of the chromosomal RNase III gene rnc by insertional mutagenesis, the mutant strain shows reduced actinomycin production. Complementation of mutant strain JSE1980 with pJSE1995 encoding the wild-type rnc gene restores actinomycin production to nearly wild-type levels [Streptomyces antibioticus]
Cloning: gene rnc, DNA and amino acid sequence determination and analysis, cloning in the overexpression vector pIJ8600 [Streptomyces antibioticus]
Names used: endoribonuclease III [Streptomyces antibioticus]; RNase III [Streptomyces antibioticus]

Lien, P.C.; Kuo, P.H.; Chen, C.J.; Chang, H.H.; Fang, S.L.; Wu, W.S.; Lai, Y.K.; Pai, T.W.; Chang, M.D. In silico prediction and in vitro characterization of multifunctional human RNase3 (2013), BioMed Res. Int., 2013, 170398.
Organisms: Homo sapiens
Natural substrates and products: the enzyme interacts with membrane lipids
Substrates and products: enzyme assay with commercial yeast tRNA
Function: three putative multifunctional heparin binding regions, 34RWRCK38 (HBR1), 75RSRFR79 (HBR2), and 101RPGRR105 (HBR3), of hRNase3 are identified by silico sequence analysis and validated by in vitro activity assays, the heparin binding peptide containing HBR1 is a key element associated with heparan sulfate binding, cellular binding, and lipid binding activities. Comparisons of CHO cell binding and cytotoxicity to Beas-2B cells of wild-type and mutant enzymes, overview; physiological function (the human enzyme has multiple functions including ribonucleolytic, heparan sulfate binding, cellular binding, endocytic, lipid destabilization, cytotoxic, and antimicrobial activities)
Source tissue: BEAS-2B cell
Variants: construction of mutant enzymes containing inserts encoding the enzyme's heparin binding region HBR1, HBR2, or HBR3 by site-directed mutagenesis, cytotoxicity of wild-type and mutant enzymes to Beas-2B cells, overview
pH optimum: 7.4 (assay at)
Temperature optimum: 37 °C (assay at)
Cloning: recombinant expression of C-terminally His6-tagged enzyme in Escherichia coli BL21(DE3) Codon Plus
Purification: recombinant C-terminally His6-tagged enzyme from Escherichia coli BL21(DE3) Codon Plus by metal affinity chromatography
Names used: RNase3

Lim, B.; Ahn, S.; Sim, M.; Lee, K. RNase III controls mltD mRNA degradation in Escherichia coli (2014), Curr. Microbiol., 68, 518-523.
Organisms: Escherichia coli, Escherichia coli HT115
Natural substrates and products: RNase III is a double-stranded RNA-specific endoribonuclease that processes and degrades numerous mRNA molecules in Escherichia coli, it acts on mltD mRNA, which encodes membrane-bound lytic murein transglycosylase D. Introduction of a nucleotide substitution at the identified RNase III cleavage sites inhibited RNase III cleavage activity on mltD mRNA, resulting in, consequently, approximately two-fold increase in the steady-state level of the mRNA [Escherichia coli, Escherichia coli HT115]
Function: physiological function (enzyme RNase III cleavage at A and B sites of mltD mRNA regulates mltD degradation,) [Escherichia coli]
Variants: construction of strain MG1655 rnc-14::DELTATn10 from wild-type straiin HT115 [Escherichia coli]
Cloning: recombinant expression of His-tagged RNase III in Escherichia coli [Escherichia coli]
Purification: recombinant His-tagged RNase III from Escherichia coli by nickel affinity chromatography [Escherichia coli]
Names used: RNase III [Escherichia coli]

Dewi, D.L.; Ishii, H.; Haraguchi, N.; Nishikawa, S.; Kano, Y.; Fukusumi, T.; Ozaki, M.; Saito, T.; Sakai, D.; Satoh, T.; Doki, Y.; Mori, M. Dicer 1, ribonuclease type III modulates a reprogramming effect in colorectal cancer cells (2012), Int. J. Mol. Med., 29, 1060-1064.
Organisms: Homo sapiens
Function: malfunction (enzyme-deficient CRC cells show a reduced number of alkaline phosphatase-positive reprogrammed cells than wild-type cells, phenotype analysis of enzyme-deficient mutant HCT116 and DLD-1 cancer cell lines, overview. Transfection of specific transcription factors, such as Oct4, Sox2, Klf4 and c-Myc, or of miR-302s results in a considerable modulation of the malignant phenotypes of cancer cells, i.e. invasion, cell growth, tumorigenicity, and sensitivity to chemotherapeutic reagents and differentiation reagents, such as vitamins); physiological function (the enzyme is a critical miRNA processing enzyme, miRNAs play crucial roles in developmental processes, stress response, stem cell physiology, and diseases such as cancer)
Source tissue: DLD-1 cell; HCT-116 cell
Names used: Dicer 1; Dicer1; ribonuclease type III

Lim, B.; Sim, S.H.; Sim, M.; Kim, K.; Jeon, C.O.; Lee, Y.; Ha, N.C.; Lee, K. RNase III controls the degradation of corA mRNA in Escherichia coli (2012), J. Bacteriol., 194, 2214-2220.
Organisms: Escherichia coli, Escherichia coli MG1655
Function: metabolism (the RNase III-mediated regulatory pathway functions to modulate corA expression and, in turn, the influx of metal ions transported by CorA in Escherichia coli) [Escherichia coli]; physiological function (the steady-state levels of metal transporter corA mRNA as well as the degree of cobalt influx into the cell are dependent on cellular concentrations of the enzyme RNase III. Enzyme RNase III cleavage constitutes a rate-determining step for corA mRNA degradation, downregulation of corA expression by the enzyme, overview. Introduction of point mutations in RNase III cleavage sites C-122G, U-153A, and A-152G of corA mRNA abolishes the enzyme cleavage activity on corA mRNA and results in prolonged half-lives of the mRNA) [Escherichia coli]
Variants: construction of mutant strain MG1655rnc-14::DELTATn10 [Escherichia coli]
pH optimum: 7.9 (assay at) [Escherichia coli]
Temperature optimum: 37 °C (assay at) [Escherichia coli]
Names used: RNase III [Escherichia coli]

Weinheimer, I.; Boonrod, K.; Moser, M.; Wassenegger, M.; Krczal, G.; Butcher, S.J.; Valkonen, J.P. Binding and processing of small dsRNA molecules by the class 1 RNase III protein encoded by sweet potato chlorotic stunt virus (2014), J. Gen. Virol., 95, 486-495.
Organisms: sweet potato chlorotic stunt virus
Natural substrates and products: the class 1 enzyme binds and processes small dsRNA molecules, it can cleave long dsRNA molecules, synthetic small interfering RNAs (siRNAs), and plant- and virus-derived siRNAs extracted from sweet potato plants
Substrates and products: the enzyme cleaves ds-siRNAs and microRNAs (miRNAs) with a regular A-form conformation, while asymmetrical bulges, extensive mismatches and 2'-O-methylation of ds-siRNA and miRNA interfer with processing, substrate specifiicty of the enzyme in processing small RNA duplexes, overview
Metals and ions: Mg2+ (Mg2+ best supports the catalytic activity of enzyme RNase3); Mn2+ (less efficient in activation of the enzyme compared to Mg2+, but binding of 21 nt small dsRNA molecules is most efficient in the presence of Mn2+); no activation of the enzyme by Ca2+; Zn2+ (less efficient in activation of the enzyme compared to Mg2+)
Function: evolution (the virus-encoded RNase3 binds dsRNA as a dimer, which is the active form able to accommodate dsRNA binding and cleavage, and supports the classification of RNase3 as a class 1 RNase III endoribonuclease); the enzyme binds siRNA as a dimer, which is the active form able to accommodate dsRNA binding and cleavage; physiological function (the dsRNA-specific class 1 RNase III-like endoribonuclease encoded by sweet potato chlorotic stunt virus suppresses posttranscriptional gene silencing and eliminates antiviral defence in sweet potato plants in an endoribonuclease activity-dependent manner)
Variants: the catalytically inactive mutant RNase3-Ala can bind the substrates like 22 nt ds-siRNA or 60 bp dsRNA, formation of high-molecular-mass RNA-protein complexes
Subunits: the enzyme binds siRNA as a dimer
pH optimum: 7.5-8.5 (processing of long dsRNA by RNase3 is efficient at pH 7.5-8.5, ds-siRNA is processed more efficiently at pH 8.5)
Names used: class 1 RNase III; dsRNA-specific class 1 RNase III-like endoribonuclease; RNase3

Liang, Y.H.; Lavoie, M.; Comeau, M.A.; Abou Elela, S.; Ji, X. Structure of a eukaryotic RNase III postcleavage complex reveals a double-ruler mechanism for substrate selection (2014), Mol. Cell, 54, 431-444.
Organisms: Saccharomyces cerevisiae, Saccharomyces cerevisiae ATCC 204508
Protein: RNT1 (Q02555) [Saccharomyces cerevisiae, Saccharomyces cerevisiae ATCC 204508]
Natural substrates and products: the enzyme Rnt1p binds to RNA stems capped with an NGNN tetraloop, via specific interactions between a structural motif located at the end of the Rnt1p dsRNA-binding domain and the guanine nucleotide in the second position of the loop [Saccharomyces cerevisiae, Saccharomyces cerevisiae ATCC 204508]
Substrates and products: mode of substrate recognition by the enzyme, which has a unique RNA-binding motif, the enzyme interacts with the RNA stem upstream of the cleavage sites, structure-function analysis, detailed overview. Interaction between the N-terminal domain and RNA increases precision of cleavage site selection [Saccharomyces cerevisiae, Saccharomyces cerevisiae ATCC 204508]
Function: evolution (the enzyme is a member of the ribonuclease III (RNase III) family) [Saccharomyces cerevisiae]; the dsRNA-binding domain and N-terminal domains of enzyme Rnt1p function as two rulers that measure the distance between the tetraloop and the cleavage site, mechanism, overview. Both rulers interact with the NGNN tetraloop: ruler 1 recognizes the Gua16 base, and ruler 2 secures the Gua16 recognition [Saccharomyces cerevisiae]
Crystal structure: crystal structure of enzyme Rnt1p in complex with a G2 loop [Saccharomyces cerevisiae]
Names used: RNase III [Saccharomyces cerevisiae]; Rnt1p [Saccharomyces cerevisiae]

Johanson, T.M.; Lew, A.M.; Chong, M.M. MicroRNA-independent roles of the RNase III enzymes Drosha and Dicer (2013), Open Biology, 3, 130144.
Organisms: Arabidopsis thaliana, Caenorhabditis elegans, Drosophila melanogaster, Escherichia coli, Homo sapiens, Mus musculus, Saccharomyces cerevisiae
Natural substrates and products: Drosha recognizes the short internal stem-loop structure of long primary-microRNA transcript as part of a microprocessor complex and cleaves it at the base of the stem-loop, releasing it from the flanking single-stranded regions. Cleavage of both arms of the stem-loop is dependent on the tandem RNase III domains of Drosha binding and cleaving the dsRNA stem. The released stem-loop structure is exported from the nucleus by exportin 5 and is known as a pre-miRNA. Once in the cytoplasm the pre-miRNA is cleaved by Dicer, in complex with another dsRNA-binding protein, Trbp. The PAZ domain of Dicer binds the basal end of the double-stranded pre-miRNA, and guides the stem into a cleft formed by the intramolecular dimerization of two RNase III domains. Scission of the RNA removes the loop structure, leaving a miRNA duplex. The distance from the PAZ domain to the RNase III domain dimer is thought to define the length of the RNA product, typically approximately 22 nt for miRNAs. Drosha recognizes and cleaves stem-loop structures within the 50 end of the Dgcr8mRNA in mammalian cells, leading to destabilization of the mRNA. This cleavage therefore serves as a mechanism of gene repression, and is proposed to autoregulate the microprocessor complex [Homo sapiens]; Drosha recognizes the short internal stem-loop structure of long primary-microRNA transcript as part of a microprocessor complex and cleaves it at the base of the stem-loop, releasing it from the flanking single-stranded regions. Cleavage of both arms of the stem-loop is dependent on the tandem RNase III domains of Drosha binding and cleaving the dsRNA stem. The released stem-loop structure is exported from the nucleus by exportin 5 and is known as a pre-miRNA. Once in the cytoplasm the pre-miRNA is cleaved by Dicer, in complex with another dsRNA-binding protein, Trbp. The PAZ domain of Dicer binds the basal end of the double-stranded pre-miRNA, and guides the stem into a cleft formed by the intramolecular dimerization of two RNase III domains. Scission of the RNA removes the loop structure, leaving a miRNA duplex. The distance from the PAZ domain to the RNase III domain dimer is thought to define the length of the RNA product, typically approximately 22 nt for miRNAs. Drosha recognizes and cleaves stem-loop structures within the 50 end of the Dgcr8mRNA inmammalian cells, leading to destabilization of the mRNA. This cleavage therefore serves as amechanism of gene repression, and is proposed to autoregulate the microprocessor complex [Drosophila melanogaster]; In the cytoplasm the pre-miRNA is cleaved by Dicer, in complex with another dsRNA-binding protein, Trbp. The PAZ domain of Dicer binds the basal end of the double-stranded pre-miRNA, and guides the stem into a cleft formed by the intramolecular dimerization of two RNase III domains. Scission of the RNA removes the loop structure, leaving a miRNA duplex. The distance from the PAZ domain to the RNase III domain dimer is thought to define the length of the RNA product, typically approximately 22 nt for miRNAs [Mus musculus, Caenorhabditis elegans]; the enzyme processes ribosomal RNA [Escherichia coli]; the enzyme processes ribosomal RNA, small nucleolar RNA, small nuclear RNA, and messenger RNA [Saccharomyces cerevisiae]
Function: evolution (class I enzymes are the simplest, consisting of those found in bacteria and simple eukaryotes, such as RNase III in Escherichia coli. These are thought to be the antecedents of the more complex class II Drosha and class III Dicer proteins. Class I enzymes achieve the dimeric catalytic RNase III module by forming dimers, whereas the more complex class II and III members use intramolecular dimerization of their two RNase III domains) [Escherichia coli]; evolution (class I enzymes are the simplest, consisting of those found in bacteria and simple eukaryotes, such as Rnt1 in Saccharomyces cerevisiae. These are thought to be the antecedents of the more complex class II Drosha and class III Dicer proteins. Class I enzymes achieve the dimeric catalytic RNase III module by forming dimers, whereas the more complex class II and III members use intramolecular dimerization of their two RNase III domains) [Drosophila melanogaster, Mus musculus, Homo sapiens, Saccharomyces cerevisiae, Arabidopsis thaliana, Caenorhabditis elegans]; malfunction (Drosha knockdown, but not Dicer knockdown, in stromal cells leads to a partial stall in the G1 phase of the cell cycle. In the absence of regulation by Drosha, neurogenin 2, Ngn2, accumulates resulting in a loss of stem cell fidelity and ultimately neuronal degeneration, the phenotype is independent of miRNAs. Non-redundant phenotypes caused by Drosha or Dicer deficiency occur most commonly in progenitor populations as opposed to mature, differentiated cell types. Knockdown of either Drosha or Dicer in human cells permits aberrant DNA replication and cell division in DNAdamage-induced senescent cells) [Homo sapiens]; malfunction (Drosha knockdown, but not Dicer knockdown, in stromal cells led to a partial stall in the G1 phase of the cell cycle. In the absence of regulation by Drosha, neurogenin 2, Ngn2, accumulates resulting in a loss of stem cell fidelity and ultimately neuronal degeneration, the phenotype is independent of miRNAs. Non-redundant phenotypes caused by Drosha or Dicer deficiency occur most commonly in progenitor populations as opposed to mature, differentiated cell types) [Drosophila melanogaster]; malfunction (non-redundant phenotypes caused by Dicer deficiency occur most commonly in progenitor populations as opposed to mature, differentiated cell types) [Mus musculus, Caenorhabditis elegans]; physiological function (the ribonuclease III enzyme Dicer has a central role in the biogenesis of microRNAs and small interfering RNAs. Dicer also acts in the biogenesis of DNA-damage-associated small RNAs, overview. Additionally, Dicer has critical roles in genome regulation and surveillance, including the production of endogenous small interfering RNAs from many sources, and the degradation of potentially harmful short interspersed element and viral RNAs) [Mus musculus, Caenorhabditis elegans]; physiological function (the ribonuclease III enzymes Drosha and Dicer have central roles in the biogenesis of ribosomal RNA, microRNAs and small interfering RNAs, including p53, Lin28, DEAD-box RNA helicases and Smads. In neuronal progenitors, Drosha normally binds and cleaves stem-loop structures within the 3' UTR of proneuronal transcription factor neurogenin 2, Ngn2. Drosha also recognizes and cleaves messenger RNAs, and Drosha is necessary for the maturation of ribosomal RNA. mRNA cleavage occurs via recognition of secondary stem-loop structures similar to miRNA precursors, and is an important mechanism of repressing gene expression, particularly in progenitor/stem cell populations. Drosha-mediated rRNA processing is implicated in regulating cell cycle progression in human multi-potent stromal cells. Drosha and Dicer act in the biogenesis of DNA-damage-associated small RNAs, overview. Dicer also has critical roles in genome regulation and surveillance, including the production of endogenous small interfering RNAs from many sources, and the degradation of potentially harmful short interspersed element and viral RNAs) [Homo sapiens]
Function: physiological function (the ribonuclease III enzymes Drosha and Dicer have central roles in the biogenesis of ribosomal RNA, microRNAs and small interfering RNAs, including p53, Lin28, DEAD-box RNA helicases and Smads. In neuronal progenitors, Drosha normally binds and cleaves stem-loop structures within the 3' UTR of proneuronal transcription factor neurogenin 2, Ngn2. Drosha also recognizes and cleaves messenger RNAs, and is necessary for the maturation of rRNA. mRNA cleavage occurs via recognition of secondary stem-loop structures similar to miRNA precursors, and is an important mechanism of repressing gene expression, particularly in progenitor/stem cell populations. Drosha and Dicer act in the biogenesis of DNA-damage-associated small RNAs, overview. Dicer also has critical roles in genome regulation and surveillance, including the production of endogenous small interfering RNAs from many sources, and the degradation of potentially harmful short interspersed element and viral RNAs) [Drosophila melanogaster]
Source tissue: HeLa cell [Homo sapiens]; the activity of Drosha is modulated between different cell types or differentiation stages [Drosophila melanogaster, Homo sapiens]
Subunits: domain structure: the enzyme Dicer is composed of helicase domain, N-terminal domain, PAZ domain, two RNase III domains, and dsRNA binding domain, comparison of class I-III enzymes, overview [Mus musculus]; domain structure: the enzyme Dicer is composed of helicase domain, N-terminal domain, PAZ domain, two RNase III domains, and dsRNA binding domain, while enzyme Drosha is composed of P-rich domain, RS-rich domain, two RNase III domains, and dsRNA binding domain, comparison of class I-III enzymes, overview [Homo sapiens]; domain structure: the enzyme is composed of helicase domain, N-terminal domain, PAZ domain, two RNase III domains, and dsRNA binding domain, comparison of class I-III enzymes, overview [Caenorhabditis elegans]; domain structure: the enzyme is composed of N-terminal domain, RNase III domain and dsRNA binding domain, comparison of class I-III enzymes, overview [Saccharomyces cerevisiae]; domain structure: the enzyme is composed of RNase III domain and dsRNA binding domain, comparison of class I-III enzymes, overview [Escherichia coli]; domain structures of isozymes DCL1-4 are all composed of helicase domain, N-terminal domain, PAZ domain, two RNase III domains, and dsRNA binding domain, only CL-1 shows a double dsRNA binding domain and DCL3 lacks the N-terminal domain. Comparison of class I-III enzymes, overview [Arabidopsis thaliana]; domain structures: the enzyme Drosha is composed of P-rich domain, two RNase III domains, and dsRNA binding domain. The enzyme Dicer-1 is composed of truncated helicase domain, N-terminal domain, PAZ domain, two RNase III domains, and dsRNA binding domain, and enzyme Dicer-2 is composed of helicase domain, N-terminal domain, PAZ domain, two RNase III domains, and dsRNA binding domain. Comparison of class I-III enzymes, overview [Drosophila melanogaster]
Names used: DCL1 [Arabidopsis thaliana]; DCL2 [Arabidopsis thaliana]; DCL3 [Arabidopsis thaliana]; DCL4 [Arabidopsis thaliana]; Dicer [Mus musculus, Homo sapiens, Caenorhabditis elegans]; Dicer-1 [Drosophila melanogaster]; Dicer-2 [Drosophila melanogaster]; Drosha [Drosophila melanogaster, Homo sapiens]; RNase III [Drosophila melanogaster, Escherichia coli, Saccharomyces cerevisiae]; RNT1 [Saccharomyces cerevisiae]

Lioliou, E.; Sharma, C.M.; Caldelari, I.; Helfer, A.C.; Fechter, P.; Vandenesch, F.; Vogel, J.; Romby, P. Global regulatory functions of the Staphylococcus aureus endoribonuclease III in gene expression (2012), PLoS Genet., 8, e1002782.
Organisms: Staphylococcus aureus, Staphylococcus aureus RN6390
Protein: gene mc [Staphylococcus aureus, Staphylococcus aureus RN6390]
Natural substrates and products: enzyme RNase III cleavage produces RNA fragments with 5'-phosphate and 3'-hydroxyl termini and a two-nucleotide 3'-overhang. The 5' untranslated region of cspA mRNA is processed by the enzyme. Determination of substrate specificity by sequencing on cDNA libraries generated from RNAs that are co-immunoprecipitated with wild-type RNase III or two different cleavage-defective mutant variants D63A and E135A in vivo, validation of several RNA targets and mapping of cleavage sites of wild-type and mutant enzymes, detailed overview [Staphylococcus aureus, Staphylococcus aureus RN6390]
Metals and ions: Mg2+ (required) [Staphylococcus aureus]
Function: evolution (the enzyme RNase III is a member of the ubiquitous family of double-strand-specific endoribonucleases) [Staphylococcus aureus]; the enzyme autoregulates its own expression. Contributions of residues E135 and D63 to the active site of the enzyme [Staphylococcus aureus]; physiological function (the enzyme has a broad function in gene regulation in response to stress and during host infection of Staphylococcus aureus. RNase III-mediated cleavage in the 5' untranslated region enhances the stability and translation of cspA mRNA, which encodes the major cold-shock protein. Processing of cspA mRNA by the enzyme activates CspA synthesis. RNase III cleaves overlapping 5'-UTRs of divergently transcribed genes to generate leaderless mRNAs, which constitutes a distinct way to co-regulate neighboring genes. RNase III initiates maturation of rRNA operons. In addition to gene regulation, the enzyme is associated with RNA quality control of pervasive transcription, complexity of post-transcriptional regulation mediated by RNase III, possible function of the enzyme in the decay of structured regions of mRNAs, overview) [Staphylococcus aureus]
Variants: D63A (site-directed mutagenesis, analysis of binding specificity and target sites compared to the wild-type enzyme) [Staphylococcus aureus]; E135A (site-directed mutagenesis, analysis of binding specificity and target sites compared to the wild-type enzyme) [Staphylococcus aureus]; effect of mutations in the catalytic site of Staphylococcus aureus RNase III, overview [Staphylococcus aureus]
Cloning: gene mc, DNA and amino acid sequence determination and analysis [Staphylococcus aureus]
Names used: endoribonuclease III [Staphylococcus aureus]; RNase III [Staphylococcus aureus]

Durand, S.; Gilet, L.; Condon, C. The essential function of B. subtilis RNase III is to silence foreign toxin genes (2012), PLoS Genet., 8, e1003181.
Organisms: Bacillus subtilis
Protein: gene rnc
Substrates and products: txpA and RatA form an extended hybrid that is a substrate for RNase III cleavage
Function: malfunction (in the absence of RNase III, only trace amounts of 30S rRNA precursor are observed in Bacillus subtilis. A significant increase in the steady-state levels of the type I toxin mRNA txpA occurs in strains depleted for RNase III. Expression of the txpA and yonT toxin mRNAs account for the lethality of the Skin and SPbeta prophages in RNase III mutants); metabolism (the enzymes that catalyze the final steps of rRNA maturation, RNase J1, Mini-III and RNase M5, function efficiently without prior RNase III action); physiological function (the enzyme plays a role in the mechanism of RatA mediated degradation of txpA mRNA both in vivo and in vitro and in cleaving double-stranded RNA in many biological systems, it is involved in ribosomal RNA maturation and mRNA turnover. In contrast to other bacteria, the enzyme is essential in Bacillus subtilis, it protects the organism from the expression of toxin genes borne by two prophages, through antisense RNA, although it is not responsible for the stabilities of antisense-RNAs. Degradation of type I toxin txpA is dependent on both RatA and RNase III. The organism uses RNase III or its homologues as part of viral defense or viral accommodation mechanisms)
Names used: RNase III

Sim, M.; Lim, B.; Sim, S.H.; Kim, D.; Jung, E.; Lee, Y.; Lee, K. Two tandem RNase III cleavage sites determine betT mRNA stability in response to osmotic stress in Escherichia coli (2014), PLoS ONE, 9, e100520.
Organisms: Escherichia coli, Escherichia coli MG1655rnc
Protein: gene rnc [Escherichia coli, Escherichia coli MG1655rnc]
Natural substrates and products: the enzyme processes betT and proU mRNA [Escherichia coli, Escherichia coli MG1655rnc]
Substrates and products: the enzyme cleaves betT and proU mRNA. Introdution of nucleotide substitutions C33U and C39U in thhe enzymes' cleavage sites of betT mRNA inhibit the enzyme activity [Escherichia coli, Escherichia coli MG1655rnc]
Function: metabolism (two tandem RNase III cleavage sites determine betT mRNA stability in response to osmotic stress. The betT gene forms part of the osmoregulatory system Bet regulon, which participates in the synthesis of glycine betaine from externally supplied choline. BetT protein belongs to the betaine-choline-carnitine transporter family. The enzyme affects also the choline-uptake proU transporter system) [Escherichia coli]; physiological function (the enzyme negatively regulates the expression of betT, the cleavage determines betT mRNA stability in vivo, osmoregulation of betT expression by RNase III) [Escherichia coli]
Names used: RNase III [Escherichia coli]

Kavalchuk, K.; Madhusudan, S.; Schnetz, K. RNase III initiates rapid degradation of proU mRNA upon hypo-osmotic stress in Escherichia coli (2012), RNA Biol., 9, 98-109.
Organisms: Escherichia coli
Natural substrates and products: RNase III specifically processes the proU mRNA within a conserved secondary structure extending from position +203 to +293 of the transcript
Activators (+): enzyme activity is increased at low osmolarity
Inhibitors (-): enzyme activity is inhibited at high osmolarity
Function: malfunction (blocking of RNase III processing by mutation of the processing site eliminates post-transcriptional osmoregulation of proU); physiological function (the enzyme RNase III initiates rapid degradation of proU mRNA upon hypoosmotic stress, osmoregulation occurs at a post-transcriptional level. Upon osmotic downshift, the enzyme immediately processes the proU mRNA which reduces its half-life from 65 sec to less than 4 sec)
Names used: RNase III

Malagon, F. RNase III is required for localization to the nucleoid of the 5 pre-rRNA leader and for optimal induction of rRNA synthesis in E. coli (2013), RNA, 19, 1200-1207.
Organisms: Escherichia coli
Protein: rnc (B1XB41) (MG1655, gene rnc)
Substrates and products: the enzyme is active with DAPI-enriched pre-rRNA fragments
Function: malfunction (gene rnc deletion mutants are slow in rRNA operon induction and synthetically lethal with gene fis, encoding the transcriptional regulator Fis. In the absence of RNase III, not only the double pre-rRNP length gradient is lost but also the relative RNA polymerase occupancy in the spacer and nonspacer regions are approximately similar); physiological function (the enzyme plays a role in the rapid induction of ribosomal operons during outgrowth and is essential in the absence of the transcriptional regulator Fis, suggesting a linkage of transcription and RNA processing for ribosomal operons in Escherichia coli, the enzyme has an effect on ribosome operon transcription and is involved in the early process steps of rRNA biogenesis, overview The enzyme is required for localization of the 5 pre-rRNA leader to the nucleoid and for optimal induction of rRNA synthesis. RNase III processing of pre-rRNA occurs cotranscriptionally)
Names used: RNase III

Nicholson, A.W. Ribonuclease III mechanisms of double-stranded RNA cleavage (2013), Wiley Interdiscip. Rev. RNA, 5, 31-48.
Organisms: Aquifex aeolicus, Escherichia coli, Homo sapiens, Saccharomyces cerevisiae, Schizosaccharomyces pombe, Giardia intestinalis, Mycobacterium tuberculosis, Mycobacterium tuberculosis H37Rv, Thermotoga maritima
Protein: rnc (O67082) [Aquifex aeolicus]; GL50803_103887 (A8BQJ3) [Giardia intestinalis]; rnc (P9WH03) [Mycobacterium tuberculosis, Mycobacterium tuberculosis H37Rv]; rnc (Q9X0I6) [Thermotoga maritima]
Reaction and mechanism: Endonucleolytic cleavage to a 5'-phosphomonoester (catalytic mechanism, overview. The enzyme activates water as a nucleophile to hydrolyze target site phosphodiesters, creating 3'-hydroxyl, 5'-phosphomonoester product termini) [Homo sapiens, Saccharomyces cerevisiae, Schizosaccharomyces pombe, Aquifex aeolicus, Thermotoga maritima, Mycobacterium tuberculosis, Giardia intestinalis]; Endonucleolytic cleavage to a 5'-phosphomonoester (catalytic mechanism, overview. The enzyme activates water as a nucleophile to hydrolyze target site phosphodiesters, creating 3'-hydroxyl, 5'-phosphomonoester product termini, essential irreversibility of the hydrolytic step) [Escherichia coli]
Natural substrates and products: processing of dsRNA [Aquifex aeolicus, Thermotoga maritima, Mycobacterium tuberculosis, Mycobacterium tuberculosis H37Rv]; processing of dsRNA, specific bp sequence elements can modulate substrate reactivity, and a network of hydrogen bonds provides an energetically important contribution to Rnt1p binding, a phylogenetic-based substrate alignment analysis reveals a statistically significant exclusion of the UA bp from the position adjacent to the tetraloop. Rnt1p cleaves hairpin structures in pre-rRNAs, pre-mRNAs, and transcripts containing noncoding RNAs such as snoRNAs, as part of the respective maturation pathways. The enzyme also interacts with Gar1p, a protein involved in pseudouridylation reactions, via its C-terminal portion adjacent to the dsRBD [Saccharomyces cerevisiae]; processing of dsRNA, the PAZ domain specifically recognizes the 2-nt, 3'-overhangs of a processed dsRNA terminus [Giardia intestinalis]; processing of dsRNA. Drosha acts on primary transcripts synthesized by RNA polymerase II that typically contain several miRNAs. Site-specific cleavage within irregular, extended hairpin structures (pri-miRNAs) creates the pre-miRNAs that then are delivered by Exportin5 to the cytoplasm for final maturation by Dicer. Drosha functions within a complex termed the microprocessor that contains a protein, DGCR8, that is required for Drosha action [Homo sapiens]; processing of dsRNA. Pac1p cleaves hairpin structures in pre-rRNAs, pre-mRNAs, and transcripts containing noncoding RNAs such as snoRNAs, as part of the respective maturation pathways [Schizosaccharomyces pombe]; the enzyme cleaves the proU operon transcript reducing its half-life from 65 sec to 4 sec, the rapid degradation ensures efficient inhibition of proU expression and further uptake of osmoprotectants. Processing of dsRNA, product release is the rate-limiting step in the catalytic pathway [Escherichia coli]
Substrates and products: Dicer substrate recognition and specificity, overview [Giardia intestinalis]; Drosha cleavage site analysis, reactivity determinants of a pri-miRNA substrate for Drosha, and a proposed DGCR8-dsRNA interaction, and Dicer substrate recognition and specificity, overview [Homo sapiens]
Metals and ions: Co2+ (activates) [Escherichia coli, Homo sapiens, Saccharomyces cerevisiae, Schizosaccharomyces pombe, Aquifex aeolicus, Thermotoga maritima, Mycobacterium tuberculosis, Giardia intestinalis]; Mg2+ (activates) [Escherichia coli, Homo sapiens, Saccharomyces cerevisiae, Schizosaccharomyces pombe, Aquifex aeolicus, Thermotoga maritima, Mycobacterium tuberculosis, Giardia intestinalis]; Mn2+ (activates) [Escherichia coli, Homo sapiens, Saccharomyces cerevisiae, Schizosaccharomyces pombe, Aquifex aeolicus, Thermotoga maritima, Mycobacterium tuberculosis, Giardia intestinalis]; no activation by Ca2+. The enzyme requires a divalent metal ion for catalysis, catalysis appears to be largely driven by the two metals. The adjacency of the two metal ions and their interaction with the scissile phosphodiester linkage fit the well-studied two-metal-ion catalytic mechanism, wherein one metal binds and activates the water nucleophile, and the second metal facilitates departure of the 3'-oxygen atom. Both metal ions are jointly coordinated to the side chain of a highly conserved, functionally essential glutamic acid E110 [Aquifex aeolicus]; no activation by Ca2+. The enzyme requires a divalent metal ion for catalysis, catalysis appears to be largely driven by the two metals. The adjacency of the two metal ions and their interaction with the scissile phosphodiester linkage fit the well-studied two-metal-ion catalytic mechanism, wherein one metal binds and activates the water nucleophile, and the second metal facilitates departure of the 3'-oxygen atom. Both metal ions are jointly coordinated to the side chain of a highly conserved, functionally essential glutamic acid E117 [Escherichia coli]; the enzyme requires a divalent metal ion for catalysis [Homo sapiens, Saccharomyces cerevisiae, Schizosaccharomyces pombe, Thermotoga maritima, Mycobacterium tuberculosis, Giardia intestinalis]; Ni2+ (activates) [Escherichia coli, Homo sapiens, Saccharomyces cerevisiae, Schizosaccharomyces pombe, Aquifex aeolicus, Thermotoga maritima, Mycobacterium tuberculosis, Giardia intestinalis]
Activators (+): T7-induced catalytic enhancement of the enzyme [Escherichia coli]
Inhibitors (-): the RNase III activity in vivo is responsive to osmotic stress [Escherichia coli]